MNXR164355: reaction in the MetaNetX namespace

Reaction: a holo-[L-glutamyl-carrier protein] (MNXM1089874) + L-glutamyl-5'-AMP (MNXM747803) = H(+) (MNXM1) + AMP (MNXM728294) + O-[S-(L-glutamyl)pantetheine-4'-phosphoryl]serine residue (MNXM743465)
Mass and charge balanced.
Compounds:
- a holo-[L-glutamyl-carrier protein] (MNXM1089874; metacycM:holo-Glutamyl-Carrier-Proteins), C14H25N3O8PS*2, charge -1, SMILES [*]N[C@@H](COP(=O)([O-])OCC(C)(C)[C@@H](O)C(=O)NCCC(=O)NCCS)C([*])=O
- L-glutamyl-5'-AMP (MNXM747803; chebi:144941), C15H20N6O10P, charge -1, SMILES NC1=NC=NC2=C1N=CN2[C@@H]1O[C@H](COP(=O)([O-])OC(=O)[C@@H]([NH3+])CCC(=O)[O-])[C@@H](O)[C@H]1O
- H(+) (MNXM1; mnx:PROTON), H, charge 1, SMILES [H+]
- AMP (MNXM728294; chebi:456215), C10H12N5O7P, charge -2, SMILES NC1=NC=NC2=C1N=CN2[C@@H]1O[C@H](COP(=O)([O-])[O-])[C@@H](O)[C@H]1O
- O-[S-(L-glutamyl)pantetheine-4'-phosphoryl]serine residue (MNXM743465; chebi:144960), C19H32N4O11PS*2, charge -1, SMILES [*]N[C@@H](COP(=O)([O-])OCC(C)(C)[C@@H](O)C(=O)NCCC(=O)NCCSC(=O)[C@@H]([NH3+])CCC(=O)[O-])C([*])=O

The same reaction in each source database:
- MetaCyc RXN-19483: (L-glutamyl)adenylate + a holo-[L-glutamyl-carrier protein] => an L-glutamyl-[L-glutamyl-carrier protein] + AMP + H+
